Regulator: ZNF346 (zinc finger protein 346)
Species: Homo sapiens
Database: CollecTRI2
Regulator class: DNA-binding transcription factor
Content: signed links from curated resources and from text mining of abstracts (ExTRI2); counts in brackets are statements of an increase or a decrease

Activated targets (2):
- CCNL2 (cyclin L2): ExTRI2; PMID 25331946
- CDKN1A (cyclin dependent kinase inhibitor 1A): ExTRI2 (4 up, 0 down); PMID 25331946

Repressed targets (1):
- MYC (MYC proto-oncogene, bHLH transcription factor): ExTRI2 (0 up, 3 down); PMID 37322867, 23169619
